Inositol polyphosphate multikinase (gene IPMK, UniProt Q8NFU5, HMDBP01286, locus 10q21.1); also called Inositol 1,3,4,6-tetrakisphosphate 5-kinase

Organism: Homo sapiens
Type: enzyme
EC: 2.7.1.140, 2.7.1.151, 2.7.1.153
Location: Nucleus
General function: Involved in inositol trisphosphate 3-kinase activity
Specific function: Inositol phosphate kinase with a broad substrate specificity. Has a preference for inositol 1,4,5-trisphosphate (Ins(1,4,5)P3) and inositol 1,3,4,6-tetrakisphosphate (Ins(1,3,4,6)P4).
Domains: IPK (PF03770)

Reactions
Adenosine triphosphate + myo-Inositol 1,4,5-trisphosphate = ADP+1D-myo-inositol 1,3,4,5,6-pentakisphosphate (experimental data)
Adenosine triphosphate + myo-Inositol 1,4,5-trisphosphate = ADP+D-myo-Inositol 1,4,5,6-tetrakisphosphate (experimental data; R05800)
reaction R05801 (experimental data)
reaction R10065 (experimental data)

Pathways
Inositol phosphate metabolism (map00562); Inositol Phosphate Metabolism (SMP00462); Inositol phosphate metabolism (map00562)

Associated metabolites
myo-Inositol 1,4,5-trisphosphate; myo-Inositol 1,3,4,5,6-pentakisphosphate; D-myo-Inositol 1,4,5,6-tetrakisphosphate; Adenosine triphosphate; ADP; inositol 1,3,4,5,6-pentakisphosphate

Gene Ontology
Biological process: neural tube formation; inositol phosphate biosynthetic process
Cellular component: nucleus
Function: kinase activity; transferase activity, transferring phosphorus-containing groups; transferase activity; catalytic activity; inositol or phosphatidylinositol kinase activity; inositol trisphosphate kinase activity; inositol trisphosphate 3-kinase activity
Molecular function: inositol tetrakisphosphate 3-kinase activity; inositol-1,4,5-trisphosphate 6-kinase activity; inositol-1,4,5-trisphosphate 3-kinase activity; ATP binding

References
PMID 15489334, PMID 18691976, PMID 19369195, PMID 12027805, PMID 12223481